Complex: Major Spliceosomal Pre-B-act complex
Organism: Homo sapiens
Complex Portal accession: CPX-26441
Also called: Activated B spliceosomal complex
Assembly: Hetero49-mer

Early-form of the activated B (B-act) spliceosome. B-act is activated but not catalytically primed; it is functionally blocked prior to the first catalytic step of splicing. The B to B-act to C (B*) transition involves at least six stages, pre-B-act (this complex), B-act-I, B-act-II, B-act-III, B-act-IV and post-B-act. The spliceosome executes pre-mRNA splicing through a highly dynamic series of compositional and conformational transitions encompassing assembly, activation, catalysis and disassembly of a highly dynamic structure, involving the binding and release of the small nuclear RNAs (snRNA) and protein factors which remove intronic sequence from pre-mRNA. Spliceosome stages are characterized as E, A, B and remodelling of the pre-catalytic spliceosome (B complex) into the activated spliceosome (B-act) and subsequently, the catalytically activated spliceosome (C* complex) to carry out two RNA-catalysed transesterification reactions that lead to intron removal and splicing together of the flanking 5' and 3'-exons. B-act in humans bears little resemblance to the B complex. The B to B-act to C transitions involve extensive re-shuffling of spliceosome components; the B-act to C transition, propelled by the ATPase helicases is less dramatic compared to the B to B-act transition but involves a flux of considerably more proteins than the C to C* and P (post-catalytic spliceosome) to ILS (intron lariat spliceosome) transitions, which is driven by the ATPase/helicases DHX38 and DHX8, respectively.

Properties: U1, U4 and U6 snRNP proteins (excepting U6 snRNA), including the LSM-RING proteins are lost or are under-represented (relative to the B complex) in B-act complexes. Activation of the B spliceosome (CPX-26429) is initiated by unwinding the U4/U6 duplex (CPX-26418) by the RNA helicase SNRNP200 (O75643), destabilizing U4 snRNA, allowing U6 snRNP free to form short duplexes with U2 as well as U6 which together, coordinate the metal ions important for splicing catalysis. SNRNP200 driven remodelling, releases U4 snRNP and B-complex specific proteins and the recruitment of splicing factors, some IBC (CPX-8065) components, the NTC (CPX-5824) complex or specific components from it, following which, the B-act is subsequently remodelled by DHX16 (O60231) into the post-B-act complex.

Gene Ontology: spliceosomal complex (GO:0005681); U2-type catalytic step 1 spliceosome (GO:0071006); mRNA splicing, via spliceosome (GO:0000398)

Components:
- precursor messenger RNA (CHEBI:139356), 1 copy
- the complex Retention and splicing complex (CPX-26447), 1 copy
- PLRG1 (Pleiotropic regulator 1, UniProt O43660), 1 copy
- AQR (RNA helicase aquarius, UniProt O60306), 1 copy
- KIN (DNA/RNA-binding protein KIN17, UniProt O60870), 1 copy
- SF3B1 (Splicing factor 3B subunit 1, UniProt O75533), 1 copy
- SNRNP200 (U5 small nuclear ribonucleoprotein 200 kDa helicase, UniProt O75643), 1 copy
- SNRPB2 (U2 small nuclear ribonucleoprotein B'', UniProt P08579), 1 copy
- SNRPA1 (U2 small nuclear ribonucleoprotein A', UniProt P09661), 1 copy
- SNRPB (Small nuclear ribonucleoprotein-associated proteins B and B', UniProt P14678), 2 copies
- BUD31 (Protein BUD31 homolog, UniProt P41223), 1 copy
- SNRPE (Small nuclear ribonucleoprotein E, UniProt P62304), 2 copies
- SNRPF (Small nuclear ribonucleoprotein F, UniProt P62306), 2 copies
- SNRPG (Small nuclear ribonucleoprotein G, UniProt P62308), 2 copies
- SNRPD1 (Small nuclear ribonucleoprotein Sm D1, UniProt P62314), 2 copies
- SNRPD2 (Small nuclear ribonucleoprotein Sm D2, UniProt P62316), 2 copies
- SNRPD3 (Small nuclear ribonucleoprotein Sm D3, UniProt P62318), 2 copies
- SF3A3 (Splicing factor 3A subunit 3, UniProt Q12874), 1 copy
- PPIL2 (RING-type E3 ubiquitin-protein ligase PPIL2, UniProt Q13356), 1 copy
- SF3B2 (Splicing factor 3B subunit 2, UniProt Q13435), 1 copy
- SNW1 (SNW domain-containing protein 1, UniProt Q13573), 1 copy
- EFTUD2 (116 kDa U5 small nuclear ribonucleoprotein component, UniProt Q15029), 1 copy
- SF3B3 (Splicing factor 3B subunit 3, UniProt Q15393), 1 copy
- SF3B4 (Splicing factor 3B subunit 4, UniProt Q15427), 1 copy
- SF3A2 (Splicing factor 3A subunit 2, UniProt Q15428), 2 copies
- SF3A1 (Splicing factor 3A subunit 1, UniProt Q15459), 1 copy
- PRPF8 (Pre-mRNA-processing-splicing factor 8, UniProt Q6P2Q9), 1 copy
- PHF5A (PHD finger-like domain-containing protein 5A, UniProt Q7RTV0), 1 copy
- SRRM1 (Serine/arginine repetitive matrix protein 1, UniProt Q8IYB3), 1 copy
- SNRNP40 (U5 small nuclear ribonucleoprotein 40 kDa protein, UniProt Q96DI7), 1 copy
- CDC5L (Cell division cycle 5-like protein, UniProt Q99459), 1 copy
- SF3B5 (Splicing factor 3B subunit 5, UniProt Q9BWJ5), 1 copy
- CRNKL1 (Crooked neck-like protein 1, UniProt Q9BZJ0), 1 copy
- XAB2 (Pre-mRNA-splicing factor SYF1, UniProt Q9HCS7), 1 copy
- RBM22 (Pre-mRNA-splicing factor RBM22, UniProt Q9NW64), 1 copy
- CWC15 (Spliceosome-associated protein CWC15 homolog, UniProt Q9P013), 1 copy
- PPIE (Peptidyl-prolyl cis-trans isomerase E, UniProt Q9UNP9), 1 copy
- SF3B6 (Splicing factor 3B subunit 6, UniProt Q9Y3B4), 1 copy
- RNA URS00006767A8_9606, 1 copy
- RNA URS00006A1489_9606, 1 copy
- RNA URS000075BAAE_9606, 1 copy

All protein subunits: AQR, BUD13, BUD31, CDC5L, CRNKL1, CWC15, EFTUD2, KIN, PHF5A, PLRG1, PPIE, PPIL2, PRPF8, RBM22, RBMX2, SF3A1, SF3A2, SF3A3, SF3B1, SF3B2, SF3B3, SF3B4, SF3B5, SF3B6, SNIP1, SNRNP200, SNRNP40, SNRPA1, SNRPB, SNRPB2, SNRPD1, SNRPD2, SNRPD3, SNRPE, SNRPF, SNRPG, SNW1, SRRM1, XAB2
PDB structures: 8I0P
Evidence: physical interaction evidence used in manual assertion (ECO:0000353); emdb:EMD-35105
References: PMID 29361316, PMID 29360106, PMID 39068178, PMID 30315277, PMID 31476650, PMID 36526860, PMID 38658629